PTCH1 (patched 1)
Signalling relations curated in SPIKE. Organism: Homo sapiens.

Upstream: SHH inhibits (-) PTCH1 by physical interaction [Stecca 2010, PMID 20083481]
Upstream: DHH inhibits (-) PTCH1 by physical interaction [Stecca 2010, PMID 20083481]
Upstream: IHH inhibits (-) PTCH1 by physical interaction [Stecca 2010, PMID 20083481]
Upstream: GLI1 activates (+) PTCH1 by transcription regulation [Shahi 2010, PMID 21059263]
Downstream: PTCH1 inhibits (-) SMO by indirect [Ayers 2010, PMID 20207148] [Hoff 2006, PMID 20076617]
Interacts with: DHH [PMID 9811851]; CCNB1 [PMID 11331587]; IHH [PMID 9811851]; SHH [PMID 9811851, 20083481]; SMO [PMID 9811851]; CDK1 [PMID 1331587]